A KEGG ortholog group

## Diseases
Juvenile myelomonocytic leukemia (H02541)

## Functional classification
KEGG Orthology (KO) > Brite Hierarchies > Protein families: genetic information processing > Membrane trafficking
Membrane trafficking > Endocytosis > Lipid raft mediated endocytosis > GRAF1-dependent endocytosis
Membrane trafficking > Others > Rho GTPase associated proteins > Rho GTPase-activating proteins

This ortholog is Rho GTPase-activating protein 26.
KEGG ortholog K20071
Symbol: ARHGAP26, GRAF

## Genes in model organisms
Homo sapiens (human): ARHGAP26
Mus musculus (house mouse): Arhgap26
Drosophila melanogaster (fruit fly): Graf
Caenorhabditis elegans (nematode): T04C9.1
Rattus norvegicus (rat): Arhgap26

## Cross-references
GO: 0005096

## References
Aly RM and Ghazy HF. High expression of GTPase regulator associated with the focal adhesion kinase (GRAF) is a favorable prognostic factor in acute myeloid leukemia. Blood Cells Mol Dis 53:185-8 (2014) doi:10.1016/j.bcmd.2014.07.004
